Relations of Homo sapiens CTSO in Comparative Toxicogenomics Database, through Pathway Commons
Gene-to-gene relations here were derived automatically, often by joining two papers through a shared chemical. They need not mean that one gene acts on the other.

CTSO has its expression controlled by NOG [PMID 27188386].
CTSO is affected by 17beta-estradiol [PMID 20106945, 31646340]; BKM120 [PMID 36139627]; L-ascorbic acid [PMID 17639512]; N(alpha)-methyl-L-tryptophan [PMID 31054353]; Selenium [PMID 19244175]; aflatoxin B1 [PMID 27153756]; arsenite(3-) [PMID 31646340]; belinostat [PMID 27188386]; benzo[a]pyrene [PMID 32234424]; benzo[a]pyrene diol epoxide I [PMID 20382639]; bisphenol A [PMID 29275510]; butanal [PMID 26079696]; cadmium atom [PMID 31646340]; cyclosporin A [PMID 20106945]; deoxynivalenol [PMID 31863870, 35307453]; dorsomorphin [PMID 27188386]; doxorubicin [PMID 29803840]; fulvestrant [PMID 31646340]; methylisothiazolinone [PMID 31629900]; methylmercury chloride [PMID 28001369]; methylparaben [PMID 31745603]; paracetamol [PMID 29067470]; phenethyl isothiocyanate [PMID 26678675]; quercetin [PMID 17639512]; sotorasib [PMID 36139627].
CTSO is affected by sulforaphane [PMID 31838189]; sunitinib [PMID 31533062]; trametinib [PMID 36139627]; valproic acid [PMID 23179753, 24935251, 25979313, 26272509, 27188386, 28001369 and 1 more]; vorinostat [PMID 27188386].